Receptor: KREMEN2+LRP6
Organism: Homo sapiens

Ligands in cell-cell communication lists:
1. 1,00 DKK: listed by ICELLNET v2; Wnt pathway; PMID 12527209
2. 2,00 DKK: listed by ICELLNET v2; Wnt pathway; PMID 12527209
3. 4,00 DKK: listed by ICELLNET v2; Wnt pathway; PMID 12527209
4. DKK1 (Dickkopf-related protein 1): listed by CellPhoneDB v5; Signaling by WNT inhibition; ligand-receptor; inhibitory
5. DKK2 (Dickkopf-related protein 2): listed by CellPhoneDB v5; Signaling by WNT inhibition; ligand-receptor; inhibitory; PMID 12527209